Automatic matches of the figure's words to Homo sapiens gene names (unchecked): S1PR5, S1PR1, S1PR2, S1PR3, S1PR4

Caption: Pathway for synthesis of ceramide, sphingomyelin, and sphingosine-1 phosphate. (A) The de novo synthesis of ceramide starts with palmitoyl-CoA and serine in endoplasmic reticulum. Ceramide is then converted to sphingomyelin, which is the structural component of outer leaflet of plasma membrane. (B) Enhanced ceramide concentration in lungs results in inflammation and cell damage therefore dynamic balance of sphingosine/S1P/ceramide is important for pathological manifestation during TB infection.
Paper: Sphingolipids Are Dual Specific Drug Targets for the Management of Pulmonary Infections: Perspective. Lalita Sharma, et al. Front Immunol. 2017;8:378. PMC5372786, F1
Pathway figure: Pathway for synthesis of ceramide, sphingomyelin, and sphingosine-1 phosphate
